Pathway figure: Immunometabolic Roles of Various Fatty Acids in Macrophages and Lymphocytes
Paper: The Immunometabolic Roles of Various Fatty Acids in Macrophages and Lymphocytes. Jose Cesar Rosa Neto, et al. Int J Mol Sci. 2021 Aug;22(16):8460. PMC8395092, F1
Candidate Homo sapiens genes, from OCR of the figure and alias matching: CD36, SAT1, TMED7, LINC01194, LIPA, NFKB1, SLC2A1, IRF6, ATP8A2, TLR4

Caption: Overview of macrophage metabolism. (A) Classically activated macrophages (proinflammatory macrophages [M1]) present a more glycolytic metabolism, even in the presence of oxygen. Their increased GLUT-1 transporter enables higher glucose influx and enhances pentose phosphate pathway (PPP) activity, which is essential for the inflammatory phenotype. The incomplete TCA cycle generates excess citrate, which is crucial for de novo lipid synthesis. The membrane of M1 macrophages has a high content of saturated fatty acids, especially palmitic acid. LPS binding to TLR-4 activates nuclear factor kappa B (NF-κB), responsible for transcription of proinflammatory cytokine genes. (B) Metabolism in alternatively activated macrophages (anti-inflammatory macrophages [M2]) mainly produces ATP via the TCA cycle and oxidative phosphorylation (OXPHOS) fueled by fatty acid β-oxidation. There is low glycolysis and PPP activity in this subtype of macrophage. Abbreviations: CD: cluster of differentiation; LAL: lysosomal acid lipase; OAA: oxaloacetate; TCA: tricarboxylic acid cycle; G6P: glucose-6-phosphate; TLR-4: Toll-like receptor 4; SAT: saturated fatty acids; FA: fatty acid; oxLDL: oxidized low-density lipoprotein; GLUT-1, glucose transporter 1; TAG: triacylglycerol; LPS: lipopolysaccharide; CE: cholesteryl ester; ATP: adenosine triphosphate. Created with biorender.com.
